Operon: ybeU-djlC
Species: Escherichia coli K-12 MG1655
Database: RegulonDB 14.5
Location: 679508-681663, forward strand
Promoter sequences: the transcription start is the capital letter

Genes in order:
1. ybeU (b0648): DUF1266 domain-containing protein YbeU
2. djlC (b0649): co-chaperone DjlC

Transcription units:
- ybeU, djlC. Weak evidence.
